Reactions with no subsystem in Homo sapiens (part 5 of 12)
Subsystem of Bordbar2010_Macrophage_Metabolism (BioModels MODEL1011090001), a genome-scale metabolic model of Homo sapiens. It holds 1826 reactions.

- Trihexosyl ceramide (homo sapiens) + UDP-N-acetyl-D-galactosamine -> Globoside (homo sapiens) + H+ + UDP C9H11N2O12P2 in the Golgi. Beta-1,3-galactosyltransferase 3, no gene assigned.
- Globoside (homo sapiens) + UDP-N-acetyl-D-galactosamine -> Alpha GalNAc globoside (homo sapiens) + H+ + UDP C9H11N2O12P2 in the Golgi. Globoside alpha-1,3-N-acetylgalactosaminyltransferase 1, no gene assigned.
- H2O + UDP C9H11N2O12P2 -> H+ + Phosphate + UMP C9H11N2O9P in the Golgi. Nucleoside-diphosphatase (UDP), Golgi apparatus (EC 3.1.3.2, 3.6.1.5, 3.6.1.6), no gene assigned.
- 3-Oxodecanoyl-CoA + CoA -> Acetyl-CoA + Octanoyl-CoA (n-C8:0CoA) in the peroxisome. Acetyl CoA C acetyltransferase  octanoyl CoA   peroxisomal (EC 2.3.1.16, 2.3.1.9), no gene assigned.
- 2 Acetyl-CoA -> Acetoacetyl-CoA + CoA in the peroxisome. Acetyl-CoA:acetyl-CoA C-acetyltransferase (EC 2.3.1.9), no gene assigned.
- Acetoacetyl-CoA + H+ + NADH <-> (S)-3-Hydroxybutanoyl-CoA + NAD+ in the peroxisome. (S)-3-Hydroxybutanoyl-CoA:NAD oxidoreductase (EC 1.1.1.35), no gene assigned.
- (S)-3-Hydroxybutanoyl-CoA <-> Crotonoyl-CoA + H2O in the peroxisome. (S)-3-Hydroxybutanoyl-CoA hydro-lyase (EC 4.2.1.150, 4.2.1.17, 4.2.1.55), no gene assigned.
- Acetyl-CoA + L-Carnitine <-> O Acetylcarnitine C9H17NO4 + CoA in the peroxisome. Carnitine O acetyltransferase  reverse direction  peroxisomal (EC 2.3.1.7), no gene assigned.
- 3-Oxododecanoyl-CoA + CoA -> Acetyl-CoA + Decanoyl-CoA (n-C10:0CoA) in the peroxisome. Acetyl CoA C acyltransferase  decanoyl CoA   peroxisomal (EC 2.3.1.9), no gene assigned.
- 3-Oxotetradecanoyl-CoA + CoA -> Acetyl-CoA + Dodecanoyl-CoA (n-C12:0CoA) in the peroxisome. Acetyl CoA C acetyltransferase  dodecanoyl   peroxisomal (EC 2.3.1.16, 2.3.1.9), no gene assigned.
- 3-Oxohexadecanoyl-CoA + CoA -> Acetyl-CoA + Tetradecanoyl-CoA (n-C14:0CoA) in the peroxisome. Acetyl CoA acyltransferase  tetradecanoyl CoA   peroxisomal (EC 2.3.1.155, 2.3.1.16, 2.3.1.9), no gene assigned.
- 3-Oxooctadecanoyl-CoA + CoA -> Acetyl-CoA + Palmitoyl-CoA (n-C16:0CoA) in the peroxisome. Acetyl CoA acyltransferase  hexadecanoyl CoA   peroxisomal, no gene assigned.
- O2 + Palmitoyl-CoA (n-C16:0CoA) -> Hydrogen peroxide + Trans-Hexadec-2-enoyl-CoA in the peroxisome. Acyl CoA oxidase  hexadecanoyl CoA   peroxisomal, no gene assigned.
- 4 CoA + 4 H2O + 4 NAD+ + 4 O2 + Palmitoyl-CoA (n-C16:0CoA) -> 4 Acetyl-CoA + 4 H+ + 4 Hydrogen peroxide + 4 NADH + Octanoyl-CoA (n-C8:0CoA) in the peroxisome. Beta oxidation of long chain fatty acid, no gene assigned.
- H2O + Palmitoyl-CoA (n-C16:0CoA) -> CoA + H+ + Hexadecanoate (n-C16:0) in the peroxisome. Peroxisomal acyl CoA thioesterase (EC 3.1.2.2, 3.1.2.22), no gene assigned.
- 3 Oxohexacosyl CoA C47H80N7O18P3S + CoA -> Acetyl-CoA + Tetracosanoyl CoA n C240CoA C45H78N7O17P3S in the peroxisome. Acetyl CoA acyltransferase  tetracosanoyl CoA   peroxisomal, no gene assigned.
- ATP C10H12N5O13P3 + CoA + Propionate (n-C3:0) -> ADP C10H12N5O10P2 + Phosphate + Propanoyl-CoA in the cytoplasm. Acetate-CoA ligase (ADP-forming) (EC 6.2.1.13), no gene assigned.
- ATP C10H12N5O13P3 + CoA + Propionate (n-C3:0) -> AMP C10H12N5O7P + Propanoyl-CoA + Diphosphate in the mitochondrion. Acetate-CoA ligase (AMP-forming) (EC 6.2.1.17), no gene assigned.
- Acetylcholine + H2O -> Acetate + Choline C5H14NO + H+ in the extracellular. Acetylcholinesterase (EC 3.1.1.7, 3.1.1.8), no gene assigned.
- ATP C10H12N5O13P3 + Citrate + CoA -> Acetyl-CoA + ADP C10H12N5O10P2 + Oxaloacetate + Phosphate in the cytoplasm. ATP-Citrate lyase (EC 2.3.3.8, 4.1.3.6), no gene assigned.
- Butanoyl-CoA + FAD -> Crotonoyl-CoA + FADH2 in the mitochondrion. Acyl-CoA dehydrogenase (butanoyl-CoA), mitochondrial (EC 1.3.3.6, 1.3.8.1, 1.3.8.7), no gene assigned.
- N2-Acetyl-L-ornithine + H2O -> Acetate + Ornithine in the cytoplasm. Acetylornithine deacetylase (EC 3.5.1.14, 3.5.1.16), no gene assigned.
- Citrate <-> Isocitrate in the cytoplasm. Aconitate hydratase (EC 4.2.1.3), no gene assigned.
- Isocitrate + NADP+ -> 2-Oxoglutarate + CO2 + NADPH in the cytoplasm. ICDHy, no gene assigned.
- ATP C10H12N5O13P3 + CoA + Propionate (n-C3:0) -> AMP C10H12N5O7P + Propanoyl-CoA + Diphosphate in the cytoplasm. Acetyl-CoA synthase (propionate) (EC 6.2.1.17), no gene assigned.
- Acetone + H+ + NADPH + O2 -> Acetol cytosol + H2O + NADP+ in the cytoplasm. Acetone monooxygenase, no gene assigned.
- AMP C10H12N5O7P + ATP C10H12N5O13P3 <-> 2 ADP C10H12N5O10P2 in the cytoplasm. Adenylate kinase (EC 2.7.4.3), no gene assigned.
- AMP C10H12N5O7P + ATP C10H12N5O13P3 <-> 2 ADP C10H12N5O10P2 in the mitochondrion. Adenylate kinase  mitochondrial (EC 2.7.4.3), no gene assigned.
- AMP C10H12N5O7P + GTP C10H12N5O14P3 <-> ADP C10H12N5O10P2 + GDP C10H12N5O11P2 in the cytoplasm. Adentylate kinase (GTP) (EC 2.7.4.10, 2.7.4.4), no gene assigned.
- AMP C10H12N5O7P + GTP C10H12N5O14P3 <-> ADP C10H12N5O10P2 + GDP C10H12N5O11P2 in the mitochondrion. Adentylate kinase  GTP (EC 2.7.4.10, 2.7.4.4), no gene assigned.
- ATP C10H12N5O13P3 -> CAMP C10H11N5O6P + Diphosphate in the cytoplasm. Adenylate cyclase (EC 4.6.1.1), no gene assigned.
- CAMP C10H11N5O6P + H2O -> AMP C10H12N5O7P + H+ in the cytoplasm. 3',5'-cyclic-nucleotide phosphodiesterase (EC 3.1.4.17, 3.1.4.53), no gene assigned.
- Adenosine + ATP C10H12N5O13P3 -> ADP C10H12N5O10P2 + AMP C10H12N5O7P + H+ in the mitochondrion. Adenosine kinase, mitochondria (EC 2.7.1.20, 2.7.1.74), no gene assigned.
- ADPglucose C16H23N5O15P2 + H2O -> AMP C10H12N5O7P + D-Glucose 1-phosphate + 2 H+ in the cytoplasm. ADPglucose diphosphatase (EC 3.6.1.13, 3.6.1.21, 3.6.1.9), no gene assigned.
- Adenosine-5'-Diphosphate-D-Mannose + H2O -> AMP C10H12N5O7P + 2 H+ + D-Mannose 1-phosphate in the cytoplasm. ADPmannose diphosphatase (EC 3.6.1.21), no gene assigned.
- GDP C10H12N5O11P2 + H+ + D-Mannose 1-phosphate -> GDP-D-mannose + Phosphate in the cytoplasm. Mannose-1-phosphate guanylyltransferase (GDP) (EC 2.7.7.22), no gene assigned.
- GDP-D-mannose -> GDP-4-dehydro-6-deoxy-D-mannose + H2O in the cytoplasm. GDP-D-mannose dehydratase (EC 4.2.1.47), no gene assigned.
- GDP-4-dehydro-6-deoxy-D-mannose + H+ + NADPH -> GDP-L-fucose + NADP+ in the cytoplasm. GDP-L-fucose synthase (EC 1.1.1.271), no gene assigned.
- fuc1p-L + GTP C10H12N5O14P3 + H+ <-> GDP-L-fucose + Diphosphate in the cytoplasm. Fucose-1-phosphate guanylyltransferase (EC 2.7.7.30), no gene assigned.
- D-Mannose 1-phosphate <-> D-Mannose 6-phosphate in the cytoplasm. Phosphomannomutase (EC 5.4.2.8), no gene assigned.
- ADPribose C15H21N5O14P2 + H2O -> AMP C10H12N5O7P + 2 H+ + Alpha-D-Ribose 5-phosphate in the mitochondrion. ADPribose diphosphatase (mitochondrial) (EC 3.6.1.13), no gene assigned.
- Adrenyl carnitine + CoA -> Adrenyl coenzyme A + L-Carnitine in the mitochondrion. Carnitine transferase, no gene assigned.
- Adrenyl coenzyme A + CoA + FAD + H2O + NAD+ -> Acetyl-CoA + C20:4-CoA + FADH2 + H+ + NADH in the mitochondrion. Beta oxidation of long chain fatty acid, no gene assigned.
- C20:4-CoA + 9 CoA + 5 FAD + 9 H2O + 9 NAD+ -> 10 Acetyl-CoA + 5 FADH2 + 9 H+ + 9 NADH in the mitochondrion. Beta oxidation of long chain fatty acid, no gene assigned.
- 1-alkyldihydroxyacetone phosphate + H+ + NADPH -> 1-alkylglycerol 3-phosphate (homo sapiens) + NADP+ in the cytoplasm. Alkyl glycerol phosphate reductase, no gene assigned.
- N-Acetyl-L-glutamyl 5-phosphate + H+ + NADPH -> N-Acetyl-L-glutamate 5-semialdehyde + NADP+ + Phosphate in the mitochondrion. N acetyl g glutamyl phosphate reductase  irreversible  mitochondrial (EC 1.2.1.38), no gene assigned.
- H+ + NADH + 7alpha-Hydroxy-5beta-cholestan-3-one -> NAD+ + 3alpha,7alpha-Dihydroxy-5beta-cholestane in the cytoplasm. Aldo-keto reductase family 1, member C4 (chlordecone reductase; 3-alpha hydroxysteroid dehydrogenase, type I; dihydrodiol dehydrogenase 4) (EC 1.1.1.50), no gene assigned.
- H+ + NADH + 7alpha,12alpha-Dihydroxy-5beta-cholestan-3-one -> NAD+ + 3alpha,7alpha,12alpha-Trihydroxy-5beta-cholestane in the cytoplasm. Aldo-keto reductase family 1, member C4 (chlordecone reductase; 3-alpha hydroxysteroid dehydrogenase, type I; dihydrodiol dehydrogenase 4) (EC 1.1.1.50), no gene assigned.
- Ethanol + NADP+ -> Acetaldehyde + H+ + NADPH in the cytoplasm. ALCD2yf, no gene assigned.
- Acetaldehyde + H2O + NAD+ -> Acetate + 2 H+ + NADH in the cytoplasm. Aldehyde dehydrogenase (acetaldehyde, NAD) (EC 1.2.1.3, 1.2.1.5), no gene assigned.
- Acetaldehyde + H2O + NADP+ -> Acetate + 2 H+ + NADPH in the cytoplasm. Aldehyde dehydrogenase (acetaldehyde, NADP) (EC 1.2.1.-, 1.2.1.4, 1.2.1.5), no gene assigned.
- H2O + Indole 3 acetaldehyde C10H9NO + NAD+ -> 2 H+ + Indole 3 acetate C10H8NO2 + NADH in the mitochondrion. Aldehyde dehydrogenase  indole 3 acetaldehyde  NAD   mitochondrial (EC 1.2.1.3), no gene assigned.
- H2O + NAD+ + Pristanal c -> 2 H+ + NADH + Pristanic acid in the cytoplasm. Aldehyde dehydrogenase (pristanal, NAD), no gene assigned.
- ATP C10H12N5O13P3 + CoA + Pristanic acid -> AMP C10H12N5O7P + Diphosphate + Pristanoyl-CoA; 2,6,10,14-tetramethylpentadecanoyl-CoA in the cytoplasm. Fatty-acid--CoA ligase, no gene assigned.
- Acetaldehyde + H2O + NAD+ -> Acetate + 2 H+ + NADH in the mitochondrion. Aldehyde dehydrogenase  acetylaldehyde  NAD   mitochondrial (EC 1.2.1.3, 1.2.1.5), no gene assigned.
- Acetate + ATP C10H12N5O13P3 + CoA -> Acetyl-CoA + AMP C10H12N5O7P + Diphosphate in the mitochondrion. Acetyl CoA synthetase (EC 6.2.1.1), no gene assigned.
- Arachidonic acid + O2 -> 12-Hydroperoxyeicosa-5,8,10,14-tetraenoate in the cytoplasm. Arachidonate 12-lipoxygenase, no gene assigned.
- Arachidonic acid + O2 -> 12R-Hydroperoxyeicosatetraenoate in the cytoplasm. Arachidonate 12-lipoxygenase R (EC 1.13.11.-), no gene assigned.
- Arachidonic acid + O2 -> 15-Hydroperoxyeicosatetraenoic acid in the cytoplasm. Arachidonate 15-lipoxygenase (EC 1.13.11.33), no gene assigned.
- Arachidonic acid + O2 -> 5HPET in the cytoplasm. Arachidonate 5-lipoxygenase (EC 1.13.11.34), no gene assigned.
- 5HPET -> H2O + Leukotriene A4 cytosol in the cytoplasm. Arachidonate 5-lipoxygenase (EC 1.13.11.34), no gene assigned.
- H2O + Leukotriene A4 cytosol -> Leukotriene B4(1-) in the cytoplasm. Leukotriene A-4 hydrolase (EC 3.3.2.6), no gene assigned.
- 2-Aminomuconate 6-semialdehyde + H2O + NAD+ -> 2-Aminomuconate + 2 H+ + NADH in the cytoplasm. Aminomuconate-semialdehyde dehydrogenase (EC 1.2.1.32), no gene assigned.
- 2-Aminomuconate + H+ + H2O + NADPH -> 2 Oxoadipate C6H6O5 + NADP+ + Ammonium in the cytoplasm. 2-aminomuconate reductase (EC 1.5.1.-), no gene assigned.
- AMP C10H12N5O7P + H+ + H2O -> IMP C10H11N4O8P + Ammonium in the cytoplasm. Adenosine monophosphate deaminase (EC 3.5.4.17, 3.5.4.6), no gene assigned.
- Cys Gly C5H10N2O3S + H2O -> cys-L + Glycine in the cytoplasm. Alanyl aminopeptidase (cys-gly) (EC 3.4.11.1, 3.4.11.2, 3.4.11.23), no gene assigned.
- Cys Gly C5H10N2O3S + H2O -> cys-L + Glycine in the extracellular. Alanyl aminopeptidase (cys-gly) (e) (EC 3.4.11.1, 3.4.11.2, 3.4.11.23), no gene assigned.
- 8 H2O + Starch, structure 1 (1,6-{7[1,4-Glc], 4[1,4-Glc]}) -> 8 glc-D + Starch, structure 2 (1,6-{2[1,4-Glc], [1,4-Glc]}) in the extracellular. Alpha-amylase, extracellular (strch1 -> strch2), no gene assigned.
- H2O + Starch, structure 2 (1,6-{2[1,4-Glc], [1,4-Glc]}) -> glc-D + Maltose C12H22O11 in the extracellular. Oligo-1,6-glucosidase (strch2 ->strch3), extracellular, no gene assigned.
- H2O + Maltose C12H22O11 -> 2 glc-D in the extracellular. Alpha-glucosidase, extracellular (EC 3.2.1.20), no gene assigned.
- Glycogen, structure 2 (glycogenin-1,6-{7[1,4-Glc], 4[1,4-Glc]}) + 8 H2O -> 8 glc-D + Glycogen, structure 4 (glycogenin-1,6-{2[1,4-Glc], [1,4-Glc]}) in the extracellular. Alpha-amylase, extracellular (glygn2 -> glygn4), no gene assigned.
- Glycogen, structure 4 (glycogenin-1,6-{2[1,4-Glc], [1,4-Glc]}) + H2O -> glc-D + Glycogen, structure 5 (glycogenin-2[1,4-Glc]) in the extracellular. Oligo-1,6-glucosidase (glygn4 -> glygn5), extracellular, no gene assigned.
- Glycogen, structure 5 (glycogenin-2[1,4-Glc]) + H2O -> Tyr-ggn + Maltose C12H22O11 in the extracellular. Glucoamylase, extracellular (glygn5 -> malt), no gene assigned.
- P1,P4-Bis(5'-adenosyl) tetraphosphate + H2O -> AMP C10H12N5O7P + ATP C10H12N5O13P3 + 2 H+ in the cytoplasm. Ap4A hydrolase, asymmetrically (EC 3.6.1.17, 3.6.1.61), no gene assigned.
- N Acetylputrescine C6H15N2O + H2O + O2 -> Hydrogen peroxide + N4 Acetylaminobutanal C6H11NO2 + Ammonium in the cytoplasm. N acetylputrescine oxygen oxireductase  deaminating (EC 1.4.3.4), no gene assigned.
- H2O + N4 Acetylaminobutanal C6H11NO2 + NAD+ -> 4 Acetamidobutanoate C6H10NO3 + 2 H+ + NADH in the cytoplasm. N4 AcetylaminobutanalNAD oxidoreductase (EC 1.2.1.3), no gene assigned.
- arab-L + H+ + NADPH -> L Arabinitol C5H12O5 + NADP+ in the cytoplasm. Arabinose reductase (EC 1.1.1.2, 1.1.1.21), no gene assigned.
- L Arabinitol C5H12O5 + NAD+ <-> H+ + NADH + xylu-L in the cytoplasm. L-arabinitol 4-dehydrogenase (EC 1.1.1.12), no gene assigned.
- 3-Dehydro-L-gulonate + H+ <-> CO2 + xylu-L in the cytoplasm. Dehydro-L-gulonate decarboxylase (EC 4.1.1.34), no gene assigned.
- H+ + NADPH + xylu-L <-> NADP+ + Xylitol C5H12O5 in the cytoplasm. Xylulose reductase (EC 1.1.1.10), no gene assigned.
- NAD+ + Xylitol C5H12O5 <-> H+ + NADH + xylu-D in the cytoplasm. XYLTD_Dr, no gene assigned.
- ATP C10H12N5O13P3 + xylu-D -> ADP C10H12N5O10P2 + H+ + xu1p-D in the cytoplasm. Ketohexokinase (D-xylulose), no gene assigned.
- ATP C10H12N5O13P3 + xylu-D -> ADP C10H12N5O10P2 + H+ + xu5p-D in the cytoplasm. Xylulokinase (EC 2.7.1.17), no gene assigned.
- Arachidyl carnitine + CoA -> Arachidyl coenzyme A + L-Carnitine in the mitochondrion. Carnitine transferase, no gene assigned.
- Arachidyl coenzyme A + CoA + FAD + H2O + NAD+ -> Acetyl-CoA + FADH2 + H+ + NADH + Stearoyl-CoA (n-C18:0CoA) in the mitochondrion. Beta oxidation of long chain fatty acid, no gene assigned.
- CoA + FAD + H2O + NAD+ + Stearoyl-CoA (n-C18:0CoA) -> Acetyl-CoA + FADH2 + H+ + NADH + Palmitoyl-CoA (n-C16:0CoA) in the mitochondrion. Beta oxidation of long chain fatty acid, no gene assigned.
- Rtotalcoa c <-> Palmitoyl-CoA (n-C16:0CoA) in the mitochondrion. R group to palmitate conversion, no gene assigned.
- Rtotal2coa c <-> Palmitoyl-CoA (n-C16:0CoA) in the mitochondrion. R group to palmitate conversion, no gene assigned.
- Rtotal3coa c <-> Palmitoyl-CoA (n-C16:0CoA) in the mitochondrion. R group to palmitate conversion, no gene assigned.
- 7 CoA + 7 FAD + 7 H2O + 7 NAD+ + Palmitoyl-CoA (n-C16:0CoA) -> 8 Acetyl-CoA + 7 FADH2 + 7 H+ + 7 NADH in the mitochondrion. Beta oxidation of long chain fatty acid, no gene assigned.
- 4 CoA + 4 FAD + 4 H2O + 4 NAD+ + Palmitoyl-CoA (n-C16:0CoA) -> 4 Acetyl-CoA + 4 FADH2 + 4 H+ + 4 NADH + Octanoyl-CoA (n-C8:0CoA) in the mitochondrion. Beta oxidation of long chain fatty acid, no gene assigned.
- 3 CoA + 3 FAD + 3 H2O + 3 NAD+ + Octanoyl-CoA (n-C8:0CoA) -> 4 Acetyl-CoA + 3 FADH2 + 3 H+ + 3 NADH in the mitochondrion. Beta oxidation of med/long chain fatty acid, no gene assigned.
- arg-L + H+ -> Agmatine + CO2 in the mitochondrion. Arginine decarboxylase, mitochondrial (EC 4.1.1.19), no gene assigned.
- Agmatine + H2O -> Putrescine + Urea CH4N2O in the mitochondrion. Agmatinase (m) (EC 3.5.3.11), no gene assigned.
- arg-L + H2O -> Ornithine + Urea CH4N2O in the mitochondrion. Arginase (m) (EC 3.5.3.1), no gene assigned.
- Carbamoyl phosphate + Ornithine -> citr-L + H+ + Phosphate in the mitochondrion. Ornithine carbamoyltransferase, irreversible (EC 2.1.3.3), no gene assigned.
- H2O + Sulfatide galactocerebroside (homo sapiens) -> Galactocerebroside (homo sapiens) + H+ + Sulfate in the lysosome. Arylsulfatase A, no gene assigned.
- Galactocerebroside (homo sapiens) + H2O -> Ceramide (homo sapiens) + D-Galactose in the lysosome. Galactocerebrosidase, no gene assigned.
- Ceramide (homo sapiens) + H2O -> Rtotal c + Sphingosine cytosol in the lysosome. N-acylsphingosine amidohydrolase, no gene assigned.
- H2O + Heparan sulfate, degradation product 10 <-> H+ + Heparan sulfate, degradation product 11 + Sulfate in the lysosome. N-acetylglucosamine-3-sulfatase, lysosomal, no gene assigned.
- H2O + Heparan sulfate, degradation product 11 <-> H+ + Heparan sulfate, degradation product 12 + Sulfate in the lysosome. N-acetylglucosamine-6-sulfatase, lysosomal, no gene assigned.
- H2O + Heparan sulfate, degradation product 12 -> H+ + Heparan sulfate, degradation product 13 + Sulfate in the lysosome. Heparan-N-sulfatase, lysosomal, no gene assigned.
- H2O + Heparan sulfate, degradation product 17 <-> H+ + Heparan sulfate, degradation product 18 + Sulfate in the lysosome. N-acetylglucosamine-3-sulfatase, lysosomal, no gene assigned.
- H2O + Heparan sulfate, degradation product 18 -> H+ + Heparan sulfate, degradation product 19 + Sulfate in the lysosome. Heparan-N-sulfatase, lysosomal, no gene assigned.
- H2O + Heparan sulfate, degradation product 23 <-> H+ + Heparan sulfate, degradation product 24 + Sulfate in the lysosome. N-acetylglucosamine-3-sulfatase, lysosomal, no gene assigned.
- H2O + Heparan sulfate, degradation product 24 -> N-Acetyl-D-glucosamine + Heparan sulfate, degradation product 25 in the lysosome. Alpha-N-acetylglucosaminidase, lysosomal, no gene assigned.
- 3 H2O + Heparan sulfate, degradation product 25 -> 2 D-Galactose + D-Glucuronate + xyl-D in the lysosome. Degradation of proteoglycan linkage region, lysosomal, no gene assigned.
- Chondroitin sulfate A (GalNAc4S-GlcA), free chain + H2O <-> Chondroitin sulfate A (GalNAc4S-GlcA), degradation product 1 + H+ + Sulfate in the lysosome. N-acetylgalactosamine-4-sulfatase, lysosomal, no gene assigned.
- Chondroitin sulfate A (GalNAc4S-GlcA), degradation product 1 + H2O -> N-Acetyl-D-galactosamine + Chondroitin sulfate A (GalNAc4S-GlcA), degradation product 2 in the lysosome. Beta-N-acetylhexosaminidase, lysosomal, no gene assigned.
- Chondroitin sulfate A (GalNAc4S-GlcA), degradation product 2 + H2O -> Chondroitin sulfate A (GalNAc4S-GlcA), degradation product 3 + D-Glucuronate in the lysosome. Beta-glucuronidase, lysosomal, no gene assigned.
- Chondroitin sulfate A (GalNAc4S-GlcA), degradation product 3 + H2O <-> Chondroitin sulfate A (GalNAc4S-GlcA), degradation product 4 + H+ + Sulfate in the lysosome. N-acetylgalactosamine-4-sulfatase, lysosomal, no gene assigned.
- Chondroitin sulfate A (GalNAc4S-GlcA), degradation product 4 + H2O -> N-Acetyl-D-galactosamine + Chondroitin sulfate A (GalNAc4S-GlcA), degradation product 5 in the lysosome. Beta-N-acetylhexosaminidase, lysosomal, no gene assigned.
- Chondroitin sulfate B / dermatan sulfate (IdoA2S-GalNAc4S), free chain + H2O <-> Chondroitin sulfate B / dermatan sulfate (IdoA2S-GalNAc4S), degradation product 1 + H+ + Sulfate in the lysosome. N-acetylgalactosamine-4-sulfatase, lysosomal, no gene assigned.
- Chondroitin sulfate B / dermatan sulfate (IdoA2S-GalNAc4S), degradation product 1 + H2O -> N-Acetyl-D-galactosamine + Chondroitin sulfate B / dermatan sulfate (IdoA2S-GalNAc4S), degradation product 2 in the lysosome. Beta-N-acetylhexosaminidase, lysosomal, no gene assigned.
- Chondroitin sulfate B / dermatan sulfate (IdoA2S-GalNAc4S), degradation product 2 + H2O -> Chondroitin sulfate B / dermatan sulfate (IdoA2S-GalNAc4S), degradation product 3 + H+ + Sulfate in the lysosome. Iduronate-2-sulfatase, lysosomal, no gene assigned.
- Chondroitin sulfate B / dermatan sulfate (IdoA2S-GalNAc4S), degradation product 3 + H2O -> Chondroitin sulfate A (GalNAc4S-GlcA), degradation product 3 + L-Iduronate in the lysosome. Alpha-L-iduronidase, lysosomal, no gene assigned.
- Chondroitin sulfate E (GalNAc4,6diS-GlcA), free chain + H2O <-> Chondroitin sulfate E (GalNAc4,6diS-GlcA), degradation product 1 + H+ + Sulfate in the lysosome. N-acetylgalactosamine-4-sulfatase, lysosomal, no gene assigned.
- Chondroitin sulfate E (GalNAc4,6diS-GlcA), degradation product 1 + H2O <-> Chondroitin sulfate E (GalNAc4,6diS-GlcA), degradation product 2 + H+ + Sulfate in the lysosome. N-acetylgalactosamine-6-sulfatase, lysosomal, no gene assigned.
- Chondroitin sulfate E (GalNAc4,6diS-GlcA), degradation product 2 + H2O -> N-Acetyl-D-galactosamine + Chondroitin sulfate E (GalNAc4,6diS-GlcA), degradation product 3 in the lysosome. Beta-N-acetylhexosaminidase, lysosomal, no gene assigned.
- Chondroitin sulfate E (GalNAc4,6diS-GlcA), degradation product 3 + H2O -> Chondroitin sulfate E (GalNAc4,6diS-GlcA), degradation product 4 + D-Glucuronate in the lysosome. Beta-glucuronidase, lysosomal, no gene assigned.
- Chondroitin sulfate E (GalNAc4,6diS-GlcA), degradation product 4 + H2O <-> Chondroitin sulfate E (GalNAc4,6diS-GlcA), degradation product 5 + H+ + Sulfate in the lysosome. N-acetylgalactosamine-4-sulfatase, lysosomal, no gene assigned.
- Chondroitin sulfate E (GalNAc4,6diS-GlcA), degradation product 5 + H2O <-> Chondroitin sulfate E (GalNAc4,6diS-GlcA), degradation product 6 + H+ + Sulfate in the lysosome. N-acetylgalactosamine-6-sulfatase, lysosomal, no gene assigned.
- Chondroitin sulfate E (GalNAc4,6diS-GlcA), degradation product 6 + H2O -> N-Acetyl-D-galactosamine + Chondroitin sulfate E (GalNAc4,6diS-GlcA), degradation product 7 in the lysosome. Beta-N-acetylhexosaminidase, lysosomal, no gene assigned.
- H2O + Keratan sulfate I, degradation product 4 <-> H+ + Keratan sulfate I, degradation product 5 + Sulfate in the lysosome. Galactose-6-sulfate sulfatase, lysosomal, no gene assigned.
- 2 H2O + Keratan sulfate I, degradation product 5 -> 2 D-Galactose + Keratan sulfate I, degradation product 6 in the lysosome. Beta-galactosidase, lysosomal, no gene assigned.
- H2O + Keratan sulfate I, degradation product 6 <-> H+ + Keratan sulfate I, degradation product 7 + Sulfate in the lysosome. N-acetylglucosamine-6-sulfatase, lysosomal, no gene assigned.
- 2 H2O + Keratan sulfate I, degradation product 7 -> 2 N-Acetyl-D-glucosamine + Keratan sulfate I, degradation product 8 in the lysosome. Beta-N-acetylhexosaminidase, lysosomal, no gene assigned.
- H2O + Keratan sulfate I, degradation product 8 -> D-Galactose + Keratan sulfate I, degradation product 9 in the lysosome. Beta-galactosidase, lysosomal, no gene assigned.
- H2O + Keratan sulfate I, degradation product 9 <-> H+ + Keratan sulfate I, degradation product 10 + Sulfate in the lysosome. N-acetylglucosamine-6-sulfatase, lysosomal, no gene assigned.
- H2O + Keratan sulfate I, degradation product 10 -> N-Acetyl-D-glucosamine + Keratan sulfate I, degradation product 11 in the lysosome. Beta-N-acetylhexosaminidase, lysosomal, no gene assigned.
- H2O + Keratan sulfate I, degradation product 11 -> D-Galactose + Keratan sulfate I, degradation product 12 in the lysosome. Beta-galactosidase, lysosomal, no gene assigned.
- H2O + Keratan sulfate I, degradation product 12 <-> H+ + Keratan sulfate I, degradation product 13 + Sulfate in the lysosome. N-acetylglucosamine-6-sulfatase, lysosomal, no gene assigned.
- H2O + Keratan sulfate I, degradation product 13 -> N-Acetyl-D-glucosamine + Keratan sulfate I, degradation product 14 in the lysosome. Beta-N-acetylhexosaminidase, lysosomal, no gene assigned.
- H2O + Keratan sulfate I, degradation product 14 -> D-Galactose + Keratan sulfate I, degradation product 15 in the lysosome. Beta-galactosidase, lysosomal, no gene assigned.
- H2O + Keratan sulfate I, degradation product 15 <-> H+ + Keratan sulfate I, degradation product 16 + Sulfate in the lysosome. N-acetylglucosamine-6-sulfatase, lysosomal, no gene assigned.
- H2O + Keratan sulfate I, degradation product 16 -> N-Acetyl-D-glucosamine + Keratan sulfate I, degradation product 17 in the lysosome. Beta-N-acetylhexosaminidase, lysosomal, no gene assigned.
- H2O + Keratan sulfate I, degradation product 17 -> D-Galactose + Keratan sulfate I, degradation product 18 in the lysosome. Beta-galactosidase, lysosomal, no gene assigned.
- H2O + Keratan sulfate I, degradation product 18 <-> H+ + Keratan sulfate I, degradation product 19 + Sulfate in the lysosome. N-acetylglucosamine-6-sulfatase, lysosomal, no gene assigned.
- H2O + Keratan sulfate I, degradation product 19 -> N-Acetyl-D-glucosamine + Keratan sulfate I, degradation product 20 in the lysosome. Beta-N-acetylhexosaminidase, lysosomal, no gene assigned.
- H2O + Keratan sulfate I, degradation product 20 -> D-Galactose + Keratan sulfate I, degradation product 21 in the lysosome. Beta-galactosidase, lysosomal, no gene assigned.
- H2O + Keratan sulfate I, degradation product 21 <-> H+ + Keratan sulfate I, degradation product 22 + Sulfate in the lysosome. N-acetylglucosamine-6-sulfatase, lysosomal, no gene assigned.
- H2O + Keratan sulfate I, degradation product 22 -> N-Acetyl-D-glucosamine + Keratan sulfate I, degradation product 23 in the lysosome. Beta-N-acetylhexosaminidase, lysosomal, no gene assigned.
- H2O + Keratan sulfate I, degradation product 23 -> D-Galactose + Keratan sulfate I, degradation product 24 in the lysosome. Beta-galactosidase, lysosomal, no gene assigned.
- H2O + Keratan sulfate I, degradation product 24 <-> H+ + Keratan sulfate I, degradation product 25 + Sulfate in the lysosome. N-acetylglucosamine-6-sulfatase, lysosomal, no gene assigned.
- H2O + Keratan sulfate I, degradation product 25 -> N-Acetyl-D-glucosamine + Keratan sulfate I, degradation product 26 in the lysosome. Beta-N-acetylhexosaminidase, lysosomal, no gene assigned.
- H2O + Keratan sulfate I, degradation product 26 -> D-Galactose + Keratan sulfate I, degradation product 27 in the lysosome. Beta-galactosidase, lysosomal, no gene assigned.
- H2O + Keratan sulfate I, degradation product 27 <-> H+ + Keratan sulfate I, degradation product 28 + Sulfate in the lysosome. N-acetylglucosamine-6-sulfatase, lysosomal, no gene assigned.
- H2O + Keratan sulfate I, degradation product 28 -> N-Acetyl-D-glucosamine + Keratan sulfate I, degradation product 29 in the lysosome. Beta-N-acetylhexosaminidase, lysosomal, no gene assigned.
- H2O + Keratan sulfate I, degradation product 29 -> D-Galactose + Keratan sulfate I, degradation product 30 in the lysosome. Beta-galactosidase, lysosomal, no gene assigned.
- H2O + Keratan sulfate I, degradation product 30 <-> H+ + Keratan sulfate I, degradation product 31 + Sulfate in the lysosome. N-acetylglucosamine-6-sulfatase, lysosomal, no gene assigned.
- H2O + Keratan sulfate I, degradation product 31 -> N-Acetyl-D-glucosamine + Keratan sulfate I, degradation product 32 in the lysosome. Beta-N-acetylhexosaminidase, lysosomal, no gene assigned.
- H2O + Keratan sulfate I, degradation product 32 -> D-Galactose + Keratan sulfate I, degradation product 33 in the lysosome. Beta-galactosidase, lysosomal, no gene assigned.
- H2O + Keratan sulfate I, degradation product 33 <-> H+ + Keratan sulfate I, degradation product 34 + Sulfate in the lysosome. N-acetylglucosamine-6-sulfatase, lysosomal, no gene assigned.
- H2O + Keratan sulfate I, degradation product 34 -> N-Acetyl-D-glucosamine + Keratan sulfate I, degradation product 35 in the lysosome. Beta-N-acetylhexosaminidase, lysosomal, no gene assigned.
- H2O + Keratan sulfate I, degradation product 35 -> D-Galactose + Keratan sulfate I, degradation product 36 in the lysosome. Beta-galactosidase, lysosomal, no gene assigned.
- H2O + Keratan sulfate I, degradation product 36 <-> H+ + Keratan sulfate I, degradation product 37 + Sulfate in the lysosome. N-acetylglucosamine-6-sulfatase, lysosomal, no gene assigned.
- H2O + Keratan sulfate I, degradation product 37 -> N-Acetyl-D-glucosamine + Keratan sulfate I, degradation product 38 in the lysosome. Beta-N-acetylhexosaminidase, lysosomal, no gene assigned.
- H2O + Keratan sulfate I, degradation product 38 -> D-Galactose + Keratan sulfate I, degradation product 39 in the lysosome. Beta-galactosidase, lysosomal, no gene assigned.
- H2O + Keratan sulfate I, degradation product 39 -> N-Acetyl-D-glucosamine + Keratan sulfate I, degradation product 40 in the lysosome. Beta-N-acetylhexosaminidase, lysosomal, no gene assigned.
- H2O + Keratan sulfate I, degradation product 40 -> D-Galactose + Keratan sulfate I, degradation product 41 in the lysosome. Beta-galactosidase, lysosomal, no gene assigned.